Relations of Homo sapiens PLA2G2F in Comparative Toxicogenomics Database, through Pathway Commons
This database curates links between chemicals and genes. Its gene-to-gene pairs are inferred by rule, often only because both genes are linked to the same chemical, so the cited papers may not show a direct effect.

PLA2G2F is affected by CGP 52608 [PMID 28238834]; Resveratrol [PMID 23557933]; aflatoxin B1 [PMID 27153756]; benzo[a]pyrene [PMID 27901495]; benzo[e]pyrene [PMID 30157460]; methapyrilene [PMID 30157460]; valproic acid [PMID 29154799].
PLA2G2F is in a complex with RORA.